generic acyl-acp for triacylglycerols (cpd16597) in ModelSEED biochemistry

Formed in:
- 0.022 Myristoyl-ACP + 0.717 hexadecanoyl-acp + 0.052 cis-hexadec-7-enoyl-acp + 0.06 octadenoyl-acp + 0.149 cis-octadec-9-enoyl-acp <=> generic acyl-acp for triacylglycerols (rxn12342)
Consumed in:
- 1-Acyl-sn-glycerol 3-phosphate + generic acyl-acp for triacylglycerols <=> 1,2-diacyl-sn-glycerol 3-phosphate + ACP (rxn12341)
- Glycerol-3-phosphate + generic acyl-acp for triacylglycerols <=> 1-Acyl-sn-glycerol 3-phosphate + ACP (rxn12346)